p-(beta-aminoethyl)phenoxy-methyl-2-(aminomethyl)furan (cpd24819) in ModelSEED biochemistry

formula C14H20N2O2, charge 2, mass 246.0; SMILES [NH3+]CCc1ccc(OCc2coc(C[NH3+])c2)cc1; InChIKey LTQYLODCHJEYLN-UHFFFAOYSA-P

MetaCyc CPD-7645

Formed in:
- Tyramine + 2-methylamine-furan phosphate => Phosphate + p-(beta-aminoethyl)phenoxy-methyl-2-(aminomethyl)furan (rxn24631)
Consumed in:
- L-Glutamate + p-(beta-aminoethyl)phenoxy-methyl-2-(aminomethyl)furan <=> H2O + 4-[N-gamma-L-glutamyl-)-p-(beta-aminoethyl)phenoxy-methyl]-2-(aminomethyl)furan (rxn24632)